Caption: Schematic representation of the three main steps (sugar activation, cleavage and oxidation) in the glycolysis pathway. Glucose transport-1 (GLUT-1) mediates the internalization of glucose across the plasma membrane. Hexokinase (HK-1 and HK-2) transfer one phosphate group from ATP to glucose, yielding glucose-6-phosphate (G6P). G6P may be shunted into the non-oxidative arm of the pentose phosphate pathway (PPP), otherwise it is converted through the intermediate reaction of glycolysis to 3-phosphoglycerate. Pyruvate kinase (PKM-2) catalyzes the transfer of a phosphate group from 3-phosphoglycerate to ADP, to give pyruvate and ATP. In the presence of oxygen, cells completely oxidize most of that pyruvate in the mitochondria to CO2 during the process of oxidative phosphorylation in the tricarboxylic acid (TCA) cycle. When oxygen is limited, cells can redirect the pyruvate generated by glycolysis away from mitochondrial oxidative phosphorylation by generating lactate (anaerobic glycolysis). Lactate dehydrogenase isoform A (LDH-A) catalyzes the reversible conversion of pyruvate to lactate with the simultaneous oxidation of the cofactor NADH to NAD+. Warburg observed that cancer cells tend to convert most glucose to lactate regardless of whether oxygen is present (aerobic glycolysis)
Paper: Glycolytic competence in gastric adenocarcinomas negatively impacts survival outcomes of patients treated with salvage paclitaxel-ramucirumab. Annamaria Ruzzo, et al. Gastric Cancer. 2020;23(6):1064-1074. PMC7567716, F1
Pathway figure: Three main steps (sugar activation, cleavage and oxidation) in the glycolysis pathway
